Nafcillin Action Pathway (PW127493)

Organism: Streptococcus pneumoniae (strain ATCC BAA-255 / R6)
Category: Drug Action

Description
Nafcillin is a penicillin derivative antibiotic used to treat susceptible staphylococcal and streptococcal infections. Like other penicillins, nafcillin exerts a bactericidal action against penicillin-susceptible microorganisms during the state of active multiplication in the bacterial cell wall synthesis. It inhibits the biosynthesis of the bacterial cell wall by forming covalent bonds with penicillin-binding proteins that play a critical role in the final transpeptidation process. Binding to penicillin-binding proteins inhibits the transpeptidase and carboxypeptidase activities conferred by these proteins and prevents the formation of the crosslinks.

Genes in the diagram
penA

Compounds and other labels in the diagram
D-Alanine; D-Aspartic acid; Nafcillin; Penicillin; Peptide; Protein